# Nigakilactone M
KEGG compound C17035

[Properties]
Formula: C21H30O7
Exact mass: 394.1992
Mol weight: 394.46

[Classification]
Phytochemical compounds > Terpenoids > Triterpenoids (C30) > Dammarenes

[Cross-references]
PubChem: 96023514
ChEBI: 80877
J-GLOBAL: J34.267J
